Type: complex
Organism: Homo sapiens

Curated causal relations that act on it:
1. C3 (Complement C3) is a component of [this complex]; regulator modified by cleavage:Arg748.
  Evidence (PMID 26489954; Homo sapiens, blood; complement C3b fragment: PRO_0000005911): Surface‐associated C3b recruits FB, which leads to FB activation and the formation of C3bBb, the AP C3 convertase, which cleaves more C3 and amplifies complement activation. In addition to the surface‐bound C3 convertase, a fluid‐phase convertase can be formed by association of water‐reacted C3, termed C3(H20), to FB thus constantly maintaining a low level of complement activation in solution (tick‐over)
2. CFB (Complement factor B) is a component of [this complex]; regulator modified by cleavage:Arg259.
  Evidence (PMID 26489954; Homo sapiens, blood; complement factor B, b fragment: PRO_0000027547): Surface‐associated C3b recruits FB, which leads to FB activation and the formation of C3bBb, the AP C3 convertase, which cleaves more C3 and amplifies complement activation. In addition to the surface‐bound C3 convertase, a fluid‐phase convertase can be formed by association of water‐reacted C3, termed C3(H20), to FB thus constantly maintaining a low level of complement activation in solution (tick‐over)

Regulated entity: C3 convertase complex (C3bBb)
Identifier: SIGNOR-C314
Members: CFB, C3